Organism: Saccharomyces cerevisiae S288C
Source: YeastCyc 27.5

Reaction steps:
1. H2O + L-arginine => urea + L-ornithine (EC 3.5.3.1)
   enzyme: arginase, encoded by CAR1 (YPL111W); cofactors: Zn2+, Mn2+; Km L-arginine 15700 µM; evidence: experimental, PMID 2404017
2. H+ + L-ornithine => CO2 + putrescine (EC 4.1.1.17)
   enzyme: ornithine decarboxylase, encoded by SPE1 (YKL184W); evidence: experimental, PMID 3038869, 7929015, 7492339, 6991493, 11535806

Genes (2): CAR1, SPE1

This is the pathway putrescine biosynthesis III

Identifier: PWY-46
Synonyms: ODC pathway
Pathway class: Putrescine Biosynthesis
Linked pathways: putrescine -> spermidine biosynthesis I
Evidence: experimental
References: PMID 4908781, 7929015, 7492339, 11535806

Summary:
General Backround

The polyamines (the most common of which are putrescine, spermidine, and spermine) are a group of positively charged organic polycations that are involved in many biological processes, including binding to nucleic acids, stabilizing membranes, and stimulating several enzymes [PMID 3157043, 4873311, 1409623, 2185470]. While it is clear that polyamines are essential for normal cell growth, we still do not fully understand their specific molecular functions in vivo [PMID 3157043]. putrescine and spermidine are found in all life forms, and spermine is found mostly in eukaryotes.

putrescine can be formed either directly from L-ornithine by ornithine decarboxylase (ODC) (see putrescine biosynthesis III) or indirectly from L-arginine by arginine decarboxylase (ADC) (see putrescine biosynthesis I and putrescine biosynthesis II). While the ODC pathway was considered the only mammalian pathway for polyamine biosynthesis, recently the presence of the ADC pathway in mammals has been demonstrated [PMID 11804860, 14738999]. In higher plants the presence of both pathways has been known for some time [PMID 11537482]. In bacteria, both pathways are common, and are often found side by side in the same organism [PMID 3157043].

About This Pathway

In the ODC pathway putrescine is generated in a single reaction from L-ornithine by the enzyme ornithine decarboxylase. L-ornithine can be decarboxylated into putrescine for two purposes - either anabolically, for the generation of putrescine as a polyamine on its own, or as a precursor of spermidine, or catabolically, as a carbon and nitrogen source. Catabolic L-ornithine degradation is illustrated in the pathway superpathway of ornithine degradation. 

Enteric bacteria possess two forms of ornithine decarboxylase, a biosynthetic (or constitutive) form (for example, ornithine decarboxylase, biosynthetic), apparently present in all strains of E. coli, and a biodegradative (or inducible) form (for example, ornithine decarboxylase, degradative), which is present in only some strains of E. coli [PMID 3157043, 1939141]. Other organisms, such as Pseudomonas aeruginosa appear to have only a single ornithine decarboxylase, which is regulated in a complex manner to ensure proper expression for both polyamine biosynthesis and catabolism.

Biosynthetic ornithine decarboxylase is inhibited by both putrescine and spermidine, and is activated by GTP and other nucleotides [PMID 4370496]. A synthetic compound, difluoromethylornithine, is a very potent mechanism-based (suiside) irreversible inhibitor of most ornithine decarboxylases, which has attracted much attention [PMID 6421528]. Interestingly, the Escherichia coli enzyme is completely immune to this inhibitor [PMID 6800359].

The formation of putrescine by the catalytic action of ornithine decarboxylase in Saccharomyces cerevisiae has been determined utilizing null mutants of the encoding gene (Δspe1) which are unable to grow but can be rescued by addition of polyamines to the growth medium [PMID 7929015, 7492339]. The regulation of the ornithine decarboxylase activity in yeast has been proposed to occur via an antizyme-like mechanism which controls the degradation of the enzyme [PMID 11535806].
